EC 5.3.99.3: prostaglandin-E synthase (BRENDA) (part 4 of 7)
Reaction: (13E)-(15S)-15-hydroxy-9-oxoprosta-10,13-dienoate = (13E)-(15S)-15-hydroxy-9-oxoprosta-11,13-dienoate

Hamza, A.; Tong, M.; AbdulHameed, M.D.; Liu, J.; Goren, A.C.; Tai, H.H.; Zhan, C.G. Understanding microscopic binding of human microsomal prostaglandin E synthase-1 (mPGES-1) trimer with substrate PGH2 and cofactor GSH: insights from computational alanine scanning and site-directed mutagenesis (2010), J. Phys. Chem. B, 114, 5605-5616.
Organisms: Homo sapiens
Protein: PTGES (O14684)
Substrates and products: Prostaglandin H2 -> Prostaglandin E2
Cofactors: glutathione
KM: 0.215 mM for prostaglandin H2 (wild type enzyme); 0.2832 mM for prostaglandin H2 (mutant enzyme Y117S); 0.296 mM for prostaglandin H2 (mutant enzyme R70A); 0.372 mM for prostaglandin H2 (mutant enzyme R122A); 0.3842 mM for prostaglandin H2 (mutant enzyme T129V); 0.4643 mM for prostaglandin H2 (mutant enzyme N74A); 0.4737 mM for prostaglandin H2 (mutant enzyme R70A/R122A); 0.5345 mM for prostaglandin H2 (mutant enzyme Y117A)
Localisation: microsome
Variants: H72A (the mutation markedly decreases the mPGES-1 activity (32%)); N74A (the mutant shows increased Km compared to the wild type enzyme); R122A (the mutant shows increased Km compared to the wild type enzyme); R70A (the mutant shows increased Km compared to the wild type enzyme); R70A/R122A (the mutant shows increased Km compared to the wild type enzyme, the double mutant of the mPGES-1 significantly reduces the binding affinity of GSH); T129V (the mutant shows increased Km compared to the wild type enzyme); Y117A (the mutant shows increased Km compared to the wild type enzyme); Y117F (the mutant still maintains full catalytic activity relative to the wild type); Y117S (the mutant shows increased Km compared to the wild type enzyme)
Subunits: trimer
Cloning: expressed in 293-F cells
Names used: microsomal prostaglandin E synthase-1; mPGES-1

Sveinbjoernsson, B.; Schumacher, M.C.; Hamberg, M.; Samuelsson, B.; Jakobsson, P.J.; Kogner, P.; Radmark, O. Microsomal prostaglandin E synthase 1 determines tumor growth in vivo of prostate and lung cancer cells (2009), Proc. Natl. Acad. Sci. USA, 106, 18757-18762.
Organisms: Homo sapiens
Natural substrates and products: Prostaglandin H2 -> Prostaglandin E2
Expression: interleukin-1beta does not change expression of MPGES-1 in the prostate cancer cell lines
Localisation: microsome
Source tissue: A-549 cell; DU-145 cell; MPGES-1 is not detected in LNCaP cells; PC-3 cell
Application: medicine (MPGES-1 is an alternative therapeutic target in cancer cells expressing this enzyme)
Names used: microsomal prostaglandin E synthase 1; mPGES-1

Wu, D.; Mennerich, D.; Arndt, K.; Sugiyama, K.; Ozaki, N.; Schwarz, K.; Wei, J.; Wu, H.; Bishopric, N.H.; Doods, H. The effects of microsomal prostaglandin E synthase-1 deletion in acute cardiac ischemia in mice (2009), Prostaglandins Leukot. Essent. Fatty Acids, 81, 31-33.
Organisms: Mus musculus
Natural substrates and products: Prostaglandin H2 -> Prostaglandin E2
Function: malfunction (the deletion of mPGES-1 in mice results in increased prostacyclin I2 formation and marginal effects on the circulatory prostaglandin E2 level. Loss of mPGES-1 results in increased prostacyclin I2 formation, and in contrast to inhibition of prostacyclin I2, without worsening acute cardiac ischemic injury)
Localisation: microsome
Names used: microsomal prostaglandin E synthase-1; mPGES-1

Gauvreau, D.; Moisan, V.; Roy, M.; Fortier, M.A.; Bilodeau, J.F. Expression of prostaglandin E synthases in the bovine oviduct (2010), Theriogenology, 73, 103-111.
Organisms: Bos taurus
Protein: PTGES3 (Q3ZBF7), PTGES2 (Q66LN0), PTGES (Q95L14)
Substrates and products: Prostaglandin H2 -> Prostaglandin E2
Localisation: cytosol; microsome
Source tissue: oviduct (prostaglandin E synthases are mostly concentrated in the oviductal epithelial layer and primarily expressed in the ampulla section of the oviduct and to a lesser extent in the isthmus and the isthmic-ampullary junction); oviduct (prostaglandin E synthases are mostly concentrated in the oviductal epithelial layer and primarily expressed in the ampulla section of the oviduct and to a lesser extent in the isthmus and the isthmic-ampullary junction, the mPGES-1 protein is highly expressed in the contralateral oviduct); oviduct (prostaglandin E synthases are mostly concentrated in the oviductal epithelial layer and primarily expressed in the ampulla section of the oviduct and to a lesser extent in the isthmus and the isthmic-ampullary junction, the mPGES-2 is mostly expressed in the ipsilateral oviduct)
Names used: CPGES; cytosolic prostaglandin E synthase; microsomal prostaglandin E synthase-1; microsomal prostaglandin E synthase-2; mPGES-1; mPGES-2; PGES; Prostaglandin E synthase

Ae, T.; Ohno, T.; Hattori, Y.; Suzuki, T.; Hosono, K.; Minamino, T.; Sato, T.; Uematsu, S.; Akira, S.; Koizumi, W.; Majima, M. Role of microsomal prostaglandin E synthase-1 in the facilitation of angiogenesis and the healing of gastric ulcers (2010), Am. J. Physiol. Gastrointest. Liver Physiol., 299, G1139-G1146.
Organisms: Mus musculus
Natural substrates and products: Prostaglandin H2 -> Prostaglandin E2
Function: malfunction (the healing of acetic acid-induced gastric ulcers is significantly delayed in mPGES-1 knockout mice compared with wild type. This is accompanied with reduced angiogenesis in ulcer granulation tissues. The mRNA levels of proangiogenic growth factors, such as transforming growth factor-beta, basic fibroblast growth factor, and connective tissue growth factor are reduced in mPGES-1 knockout mice compared with wild type); physiological function (mPGES-1 enhances the gastric ulcer-healing processes and the angiogenesis indispensable to gastric ulcer healing)
Expression: up-regulated (the expression of mPGES-1 in wild type mice is markedly upregulated in the gastric ulcer tissues compared with normal gastric tissues without ulcers)
Localisation: microsome
Source tissue: stomach
Names used: microsomal prostaglandin E synthase-1; mPGES-1

Numao, A.; Hosono, K.; Suzuki, T.; Hayashi, I.; Uematsu, S.; Akira, S.; Ogino, Y.; Kawauchi, H.; Unno, N.; Majima, M. The inducible prostaglandin E synthase mPGES-1 regulates growth of endometrial tissues and angiogenesis in a mouse implantation model (2011), Biomed. Pharmacother., 65, 77-84.
Organisms: Mus musculus
Natural substrates and products: Prostaglandin H2 -> Prostaglandin E2
Function: malfunction (the expression of vascular endothelial growth factor A is significantly reduced in mPGES-1-deficient endometrial tissues implanted into mPGES-1-deficient mice at days 14 and 28); physiological function (mPGES-1 regulates growth of endometrial tissues and angiogenesis)
Source tissue: endometrium
Application: medicine (mPGES-1 is a therapeutic target for endometriosis)
Names used: microsomal prostaglandin E synthase; mPGES

Wu, T.Y.; Juteau, H.; Ducharme, Y.; Friesen, R.W.; Guiral, S.; Dufresne, L.; Poirier, H.; Salem, M.; Riendeau, D.; Mancini, J.; Brideau, C. Biarylimidazoles as inhibitors of microsomal prostaglandin E2 synthase-1 (2010), Bioorg. Med. Chem. Lett., 20, 6978-6982.
Organisms: Homo sapiens
Substrates and products: Prostaglandin H2 -> Prostaglandin E2
Inhibitors (-): 2-(2-chloro-6-fluorophenyl)-4-(4-chlorophenyl)-1H-imidazole; 2-(2-chloro-6-fluorophenyl)-4-(4-phenoxyphenyl)-1H-imidazole; 2-(2-chloro-6-fluorophenyl)-4-[4-(2-phenylethyl)phenyl]-1H-imidazole; 2-(2-chloro-6-fluorophenyl)-4-[4-(phenylethynyl)phenyl]-1H-imidazole; 2-(2-chloro-6-fluorophenyl)-4-[4-(phenylsulfanyl)phenyl]-1H-imidazole; 2-(2-chloro-6-fluorophenyl)-4-[4-(phenylsulfonyl)phenyl]-1H-imidazole; 2-(2-chloro-6-fluorophenyl)-4-[4-[(E)-2-phenylethenyl]phenyl]-1H-imidazole; 2-(4-bromophenyl)-5-(2-chloro-6-fluorophenyl)-1H-imidazole; 2-[2-(2-chloro-6-fluorophenyl)-4-[6-(phenylethynyl)pyridin-3-yl]-1H-imidazol-5-yl]ethanol; 2-[4-(4-bromophenyl)-1H-imidazol-2-yl]benzonitrile; 2-[4-(4-chlorophenyl)-1H-imidazol-2-yl]-3-fluorobenzonitrile; 2-[4-([4-[2-(2-chloro-6-fluorophenyl)-1H-imidazol-4-yl]phenyl]ethynyl)phenyl]propan-2-ol; 3-(4-bromophenyl)-5-(2-chloro-6-fluorophenyl)-1H-1,2,4-triazole; 4-(4-benzylphenyl)-2-(2-chloro-6-fluorophenyl)-1H-imidazole; 4-(biphenyl-4-yl)-2-(2-chloro-6-fluorophenyl)-1H-imidazole; 4-([4-[2-(2-chloro-6-fluorophenyl)-1H-imidazol-4-yl]phenyl]ethynyl)benzamide; 4-([4-[2-(2-chloro-6-fluorophenyl)-1H-imidazol-4-yl]phenyl]ethynyl)benzoic acid; 5-(4-bromophenyl)-3-(2-chloro-6-fluorophenyl)-1,2,4-oxadiazole; 5-[2-(2-chloro-6-fluorophenyl)-1H-imidazol-4-yl]-2-(1,3-thiazol-2-ylethynyl)pyridine; 5-[2-(2-chloro-6-fluorophenyl)-1H-imidazol-4-yl]-2-(cyclohex-1-en-1-ylethynyl)pyridine; 5-[2-(2-chloro-6-fluorophenyl)-1H-imidazol-4-yl]-2-(cyclohexylethynyl)pyridine; 5-[2-(2-chloro-6-fluorophenyl)-1H-imidazol-4-yl]-2-(cyclopropylethynyl)pyridine; 5-[2-(2-chloro-6-fluorophenyl)-1H-imidazol-4-yl]-2-(phenylethynyl)pyridine; 5-[2-(2-chloro-6-fluorophenyl)-1H-imidazol-4-yl]-2-(pyridin-3-ylethynyl)pyridine; 5-[2-(2-chloro-6-fluorophenyl)-1H-imidazol-4-yl]-2-ethynylpyridine; 5-[2-(2-chloro-6-fluorophenyl)-1H-imidazol-4-yl]-2-[(2-chlorophenyl)ethynyl]pyridine; 5-[2-(2-chloro-6-fluorophenyl)-1H-imidazol-4-yl]-2-[(3-chlorophenyl)ethynyl]pyridine; 5-[2-(2-chloro-6-fluorophenyl)-1H-imidazol-4-yl]-2-[(4-chlorophenyl)ethynyl]pyridine; 5-[2-(2-chloro-6-fluorophenyl)-5-methyl-1H-imidazol-4-yl]-2-(phenylethynyl)pyridine; 5-[5-(2-chloro-6-fluorophenyl)-1H-1,2,4-triazol-3-yl]-2-(phenylethynyl)pyridine; 5-[5-bromo-2-(2-chloro-6-fluorophenyl)-1H-imidazol-4-yl]-2-(phenylethynyl)pyridine; 5-[5-chloro-2-(2-chloro-6-fluorophenyl)-1H-imidazol-4-yl]-2-(phenylethynyl)pyridine; aminomethyl 4-([4-[2-(2-chloro-6-fluorophenyl)-1H-imidazol-4-yl]phenyl]ethynyl)benzenesulfinate; methyl 4-([4-[2-(2-chloro-6-fluorophenyl)-1H-imidazol-4-yl]phenyl]ethynyl)benzenesulfinate
IC50: 0.000001 mM for 5-[5-bromo-2-(2-chloro-6-fluorophenyl)-1H-imidazol-4-yl]-2-(phenylethynyl)pyridine (pH and temperature not specified in the publication); 0.000004 mM for 5-[2-(2-chloro-6-fluorophenyl)-1H-imidazol-4-yl]-2-[(3-chlorophenyl)ethynyl]pyridine (pH and temperature not specified in the publication); 0.000005 mM for 5-[5-chloro-2-(2-chloro-6-fluorophenyl)-1H-imidazol-4-yl]-2-(phenylethynyl)pyridine (pH and temperature not specified in the publication); 0.000008 mM for 2-(2-chloro-6-fluorophenyl)-4-[4-(phenylethynyl)phenyl]-1H-imidazole (pH and temperature not specified in the publication); 0.000009 mM for 5-[2-(2-chloro-6-fluorophenyl)-1H-imidazol-4-yl]-2-[(2-chlorophenyl)ethynyl]pyridine (pH and temperature not specified in the publication); 0.000013 mM for 5-[2-(2-chloro-6-fluorophenyl)-1H-imidazol-4-yl]-2-(cyclohex-1-en-1-ylethynyl)pyridine (pH and temperature not specified in the publication); 0.000016 mM for 5-[5-(2-chloro-6-fluorophenyl)-1H-1,2,4-triazol-3-yl]-2-(phenylethynyl)pyridine (pH and temperature not specified in the publication); 0.00002 mM for 5-[2-(2-chloro-6-fluorophenyl)-5-methyl-1H-imidazol-4-yl]-2-(phenylethynyl)pyridine (pH and temperature not specified in the publication); 0.000023 mM for 5-[2-(2-chloro-6-fluorophenyl)-1H-imidazol-4-yl]-2-(phenylethynyl)pyridine (pH and temperature not specified in the publication); 0.000031 mM for 5-[2-(2-chloro-6-fluorophenyl)-1H-imidazol-4-yl]-2-[(4-chlorophenyl)ethynyl]pyridine (pH and temperature not specified in the publication); 0.000033 mM for 5-[2-(2-chloro-6-fluorophenyl)-1H-imidazol-4-yl]-2-(cyclohexylethynyl)pyridine (pH and temperature not specified in the publication); 0.000035 mM for 2-(2-chloro-6-fluorophenyl)-4-[4-[(E)-2-phenylethenyl]phenyl]-1H-imidazole (pH and temperature not specified in the publication); 0.00011 mM for 3-(4-bromophenyl)-5-(2-chloro-6-fluorophenyl)-1H-1,2,4-triazole (pH and temperature not specified in the publication); 0.00011 mM for 4-(biphenyl-4-yl)-2-(2-chloro-6-fluorophenyl)-1H-imidazole (pH and temperature not specified in the publication); 0.00015 mM for 2-(2-chloro-6-fluorophenyl)-4-[4-(2-phenylethyl)phenyl]-1H-imidazole (pH and temperature not specified in the publication); 0.00017 mM for 5-[2-(2-chloro-6-fluorophenyl)-1H-imidazol-4-yl]-2-(cyclopropylethynyl)pyridine (pH and temperature not specified in the publication); 0.00018 mM for 2-(2-chloro-6-fluorophenyl)-4-[4-(phenylsulfanyl)phenyl]-1H-imidazole (pH and temperature not specified in the publication); 0.00018 mM for 2-[2-(2-chloro-6-fluorophenyl)-4-[6-(phenylethynyl)pyridin-3-yl]-1H-imidazol-5-yl]ethanol (pH and temperature not specified in the publication); 0.00032 mM for 2-(2-chloro-6-fluorophenyl)-4-(4-phenoxyphenyl)-1H-imidazole (pH and temperature not specified in the publication); 0.00048 mM for 5-[2-(2-chloro-6-fluorophenyl)-1H-imidazol-4-yl]-2-(pyridin-3-ylethynyl)pyridine (pH and temperature not specified in the publication); 0.00057 mM for 4-(4-benzylphenyl)-2-(2-chloro-6-fluorophenyl)-1H-imidazole (pH and temperature not specified in the publication); 0.00066 mM for 2-(2-chloro-6-fluorophenyl)-4-(4-chlorophenyl)-1H-imidazole (pH and temperature not specified in the publication); 0.00094 mM for 5-[2-(2-chloro-6-fluorophenyl)-1H-imidazol-4-yl]-2-(1,3-thiazol-2-ylethynyl)pyridine (pH and temperature not specified in the publication); 0.001 mM for 2-[4-(4-chlorophenyl)-1H-imidazol-2-yl]-3-fluorobenzonitrile (pH and temperature not specified in the publication); 0.0014 mM for 2-[4-(4-bromophenyl)-1H-imidazol-2-yl]benzonitrile (pH and temperature not specified in the publication); 0.0014 mM for 2-(2-chloro-6-fluorophenyl)-4-[4-(phenylsulfonyl)phenyl]-1H-imidazole (pH and temperature not specified in the publication); 0.0025 mM for 5-[2-(2-chloro-6-fluorophenyl)-1H-imidazol-4-yl]-2-ethynylpyridine (pH and temperature not specified in the publication); 0.0037 mM for 2-(4-bromophenyl)-5-(2-chloro-6-fluorophenyl)-1H-imidazole (pH and temperature not specified in the publication)
IC50: 0.005 mM for 4-([4-[2-(2-chloro-6-fluorophenyl)-1H-imidazol-4-yl]phenyl]ethynyl)benzoic acid (IC50 above 0.005 mM, pH and temperature not specified in the publication); 0.005 mM for 4-([4-[2-(2-chloro-6-fluorophenyl)-1H-imidazol-4-yl]phenyl]ethynyl)benzamide (IC50 above 0.005 mM, pH and temperature not specified in the publication); 0.005 mM for methyl 4-([4-[2-(2-chloro-6-fluorophenyl)-1H-imidazol-4-yl]phenyl]ethynyl)benzenesulfinate (IC50 above 0.005 mM, pH and temperature not specified in the publication); 0.005 mM for aminomethyl 4-([4-[2-(2-chloro-6-fluorophenyl)-1H-imidazol-4-yl]phenyl]ethynyl)benzenesulfinate (IC50 above 0.005 mM, pH and temperature not specified in the publication); 0.005 mM for 2-[4-([4-[2-(2-chloro-6-fluorophenyl)-1H-imidazol-4-yl]phenyl]ethynyl)phenyl]propan-2-ol (IC50 above 0.005 mM, pH and temperature not specified in the publication); 0.03 mM for 5-(4-bromophenyl)-3-(2-chloro-6-fluorophenyl)-1,2,4-oxadiazole (IC50 above 0.03 mM, pH and temperature not specified in the publication)
Source tissue: A-549 cell
Names used: microsomal prostaglandin E synthase-1; mPGES-1

Greiner, C.; Zettl, H.; Koeberle, A.; Pergola, C.; Northoff, H.; Schubert-Zsilavecz, M.; Werz, O. Identification of 2-mercaptohexanoic acids as dual inhibitors of 5-lipoxygenase and microsomal prostaglandin E2 synthase-1 (2011), Bioorg. Med. Chem., 19, 3394-3401.
Organisms: Homo sapiens
Substrates and products: Prostaglandin H2 -> Prostaglandin E2
Cofactors: glutathione
Inhibitors (-): (2E)-2-[4-[3-(2,3-dimethylphenoxy)propoxy]benzylidene]hexanoic acid (28.3% residual activity at 0.01 mM); (2R)-2-([4-[3-(2,3-dimethylphenoxy)propoxy]phenyl]sulfanyl)hexanoic acid; (2S)-2-([4-[3-(2,3-dimethylphenoxy)propoxy]phenyl]sulfanyl)hexanoic acid; ([4-[3-(2,3-dimethylphenoxy)propoxy]phenyl]sulfanyl)acetic acid (75.4% residual activity at 0.01 mM); 2(4-(3-biphenyloxypropoxy)phenylthio)hexanoic acid; 2-([4-[3-(2,3-dimethylphenoxy)propoxy]phenyl]sulfanyl)hexanoic acid; 2-([4-[3-(2-methoxyphenoxy)propoxy]phenyl]sulfanyl)hexanoic acid (88.3% residual activity at 0.01 mM); 2-([4-[3-(2-methylphenoxy)propoxy]phenyl]sulfanyl)hexanoic acid; 2-([4-[3-(3-methoxyphenoxy)propoxy]phenyl]sulfanyl)hexanoic acid (59.1% residual activity at 0.01 mM); 2-([4-[3-(3-methylphenoxy)propoxy]phenyl]sulfanyl)hexanoic acid (58% residual activity at 0.01 mM); 2-([4-[3-(4-chloro-2-methoxyphenoxy)propoxy]phenyl]sulfanyl)hexanoic acid; 2-([4-[3-(4-methylphenoxy)propoxy]phenyl]sulfanyl)hexanoic acid; 2-([4-[3-(5,6,7,8-tetrahydronaphthalen-1-yloxy)propoxy]phenyl]sulfanyl)hexanoic acid; 2-([4-[3-(quinolin-6-yloxy)propoxy]phenyl]sulfanyl)hexanoic acid; 2-[(4-[3-[2-(propan-2-yl)phenoxy]propoxy]phenyl)sulfanyl]hexanoic acid; 2-[(4-[3-[3-(propan-2-yl)phenoxy]propoxy]phenyl)sulfanyl]hexanoic acid; 2-[(4-[3-[3-(trifluoromethyl)phenoxy]propoxy]phenyl)sulfanyl]hexanoic acid; 2-[(4-[3-[4-chloro-3-(trifluoromethyl)phenoxy]propoxy]phenyl)sulfanyl]hexanoic acid; 2-[4-[3-(2,3-dimethylphenoxy)propoxy]benzyl]hexanoic acid; 2-[[4-(3-phenoxypropoxy)phenyl]sulfanyl]hexanoic acid (81.9% residual activity at 0.01 mM); 3-[4-[3-(2,3-dimethylphenoxy)propoxy]phenyl]propanoic acid (83.9% residual activity at 0.01 mM); ethyl 2-([4-[3-(5,6,7,8-tetrahydronaphthalen-1-yloxy)propoxy]phenyl]sulfanyl)hexanoate; ethyl 2-([4-[3-(biphenyl-4-yloxy)propoxy]phenyl]sulfanyl)hexanoate; ethyl 2-([4-[3-(quinolin-6-yloxy)propoxy]phenyl]sulfanyl)hexanoate (83.9% residual activity at 0.01 mM); MK886
IC50: 0.0017 mM for 2-[(4-[3-[4-chloro-3-(trifluoromethyl)phenoxy]propoxy]phenyl)sulfanyl]hexanoic acid (in 0.1 M potassium phosphate buffer, pH 7.4, at 4°C); 0.002 mM for 2-[(4-[3-[3-(trifluoromethyl)phenoxy]propoxy]phenyl)sulfanyl]hexanoic acid (in 0.1 M potassium phosphate buffer, pH 7.4, at 4°C); 0.0022 mM for 2-([4-[3-(5,6,7,8-tetrahydronaphthalen-1-yloxy)propoxy]phenyl]sulfanyl)hexanoic acid (in 0.1 M potassium phosphate buffer, pH 7.4, at 4°C); 0.0022 mM for 2(4-(3-biphenyloxypropoxy)phenylthio)hexanoic acid (in 0.1 M potassium phosphate buffer, pH 7.4, at 4°C); 0.0024 mM for MK886 (in 0.1 M potassium phosphate buffer, pH 7.4, at 4°C); 0.0027 mM for 2-[(4-[3-[3-(propan-2-yl)phenoxy]propoxy]phenyl)sulfanyl]hexanoic acid (in 0.1 M potassium phosphate buffer, pH 7.4, at 4°C); 0.0029 mM for 2-([4-[3-(2,3-dimethylphenoxy)propoxy]phenyl]sulfanyl)hexanoic acid (in 0.1 M potassium phosphate buffer, pH 7.4, at 4°C); 0.0041 mM for 2-[(4-[3-[2-(propan-2-yl)phenoxy]propoxy]phenyl)sulfanyl]hexanoic acid (in 0.1 M potassium phosphate buffer, pH 7.4, at 4°C); 0.0042 mM for (2R)-2-([4-[3-(2,3-dimethylphenoxy)propoxy]phenyl]sulfanyl)hexanoic acid (in 0.1 M potassium phosphate buffer, pH 7.4, at 4°C); 0.0046 mM for (2S)-2-([4-[3-(2,3-dimethylphenoxy)propoxy]phenyl]sulfanyl)hexanoic acid (in 0.1 M potassium phosphate buffer, pH 7.4, at 4°C); 0.0071 mM for 2-[4-[3-(2,3-dimethylphenoxy)propoxy]benzyl]hexanoic acid (in 0.1 M potassium phosphate buffer, pH 7.4, at 4°C); 0.0088 mM for 2-([4-[3-(2-methylphenoxy)propoxy]phenyl]sulfanyl)hexanoic acid (in 0.1 M potassium phosphate buffer, pH 7.4, at 4°C); 0.0093 mM for 2-([4-[3-(4-methylphenoxy)propoxy]phenyl]sulfanyl)hexanoic acid (in 0.1 M potassium phosphate buffer, pH 7.4, at 4°C); 0.0094 mM for 2-([4-[3-(4-chloro-2-methoxyphenoxy)propoxy]phenyl]sulfanyl)hexanoic acid (in 0.1 M potassium phosphate buffer, pH 7.4, at 4°C); 0.01 mM for ([4-[3-(2,3-dimethylphenoxy)propoxy]phenyl]sulfanyl)acetic acid (IC50 above 0.01 mM, in 0.1 M potassium phosphate buffer, pH 7.4, at 4°C); 0.01 mM for 3-[4-[3-(2,3-dimethylphenoxy)propoxy]phenyl]propanoic acid (IC50 above 0.01 mM, in 0.1 M potassium phosphate buffer, pH 7.4, at 4°C); 0.01 mM for (2E)-2-[4-[3-(2,3-dimethylphenoxy)propoxy]benzylidene]hexanoic acid (IC50 above 0.01 mM, in 0.1 M potassium phosphate buffer, pH 7.4, at 4°C); 0.01 mM for 2-[[4-(3-phenoxypropoxy)phenyl]sulfanyl]hexanoic acid (IC50 above 0.01 mM, in 0.1 M potassium phosphate buffer, pH 7.4, at 4°C); 0.01 mM for 2-([4-[3-(3-methylphenoxy)propoxy]phenyl]sulfanyl)hexanoic acid (IC50 above 0.01 mM, in 0.1 M potassium phosphate buffer, pH 7.4, at 4°C); 0.01 mM for 2-([4-[3-(2-methoxyphenoxy)propoxy]phenyl]sulfanyl)hexanoic acid (IC50 above 0.01 mM, in 0.1 M potassium phosphate buffer, pH 7.4, at 4°C); 0.01 mM for 2-([4-[3-(3-methoxyphenoxy)propoxy]phenyl]sulfanyl)hexanoic acid (IC50 above 0.01 mM, in 0.1 M potassium phosphate buffer, pH 7.4, at 4°C); 0.01 mM for 2-([4-[3-(quinolin-6-yloxy)propoxy]phenyl]sulfanyl)hexanoic acid (IC50 above 0.01 mM, in 0.1 M potassium phosphate buffer, pH 7.4, at 4°C); 0.01 mM for ethyl 2-([4-[3-(quinolin-6-yloxy)propoxy]phenyl]sulfanyl)hexanoate (IC50 above 0.01 mM, in 0.1 M potassium phosphate buffer, pH 7.4, at 4°C)
Expression: up-regulated (interleukin-1beta (1 ng/ml) induces mPGES-1 expression)
Source tissue: A-549 cell
Names used: microsomal prostaglandin E2 synthase-1; mPGES-1

Barbieri, S.S.; Amadio, P.; Gianellini, S.; Zacchi, E.; Weksler, B.B.; Tremoli, E. Tobacco smoke regulates the expression and activity of microsomal prostaglandin E synthase-1: role of prostacyclin and NADPH-oxidase (2011), FASEB J., 25, 3731-3740.
Organisms: Mus musculus
Substrates and products: Prostaglandin H2 -> Prostaglandin E2
Cofactors: glutathione
Expression: down-regulated (inhibition of NADPH-oxidase negatively modulates mPGES-1 expression induced by tobacco smoke/interleukin-1beta. The activation of mPGES-1 is negatively regulated by prostaglandin I2); up-regulated (tobacco smoke (EC50 about 5 puffs/l) interacting with IL-1beta (0.002 mg/l) upregulates PGE2 production and mPGES-1 expression, reaching a plateau at 4-6 h)
Source tissue: cardiac endothelial cell; cardiac endothelium
Names used: microsomal prostaglandin E synthase-1; mPGES-1

Lu, D.; Han, C.; Wu, T. Microsomal prostaglandin E synthase-1 inhibits PTEN and promotes experimental cholangiocarcinogenesis and tumor progression (2011), Gastroenterology, 140, 2084-2094.
Organisms: Homo sapiens
Substrates and products: Prostaglandin H2 -> Prostaglandin E2
Function: malfunction (mPGES-1 knockdown delays tumor formation and reduced tumor weight in human cholangiocarcinoma tissue); metabolism (mPGES-1 is a rate-limiting enzyme that is coupled with cyclooxygenase-2 in the synthesis of prostaglandin E2); physiological function (overexpression of mPGES-1 in human cholangiocarcinoma cells increases tumor cell proliferation, migration, invasion, and colony formation. mPGES-1 inhibits the expression of phosphatase and tensin homologue deleted on chromosome 10 (PTEN), leading to activation of the epidermal growth factor/phosphoinositide 3-kinase/AKT/mammalian target of rapamycin signaling pathways in cholangiocarcinoma cells)
Source tissue: cholangiocarcinoma cell
Names used: microsomal prostaglandin E synthase-1; mPGES

Pawelzik, S.C.; Uda, N.R.; Spahiu, L.; Jegerschoeld, C.; Stenberg, P.; Hebert, H.; Morgenstern, R.; Jakobsson, P.J. Identification of key residues determining species differences in inhibitor binding of microsomal prostaglandin E synthase-1 (2010), J. Biol. Chem., 285, 29254-29261.
Organisms: Homo sapiens, Rattus norvegicus
Natural substrates and products: Prostaglandin H2 -> Prostaglandin E2 [Homo sapiens, Rattus norvegicus]
Cofactors: glutathione [Homo sapiens, Rattus norvegicus]
Inhibitors (-): (4E)-4-[2-(3-bromophenyl)hydrazin-1-ylidene]-1-ethanethioyl-3-methyl-4,5-dihydro-1H-pyrazol-5-one [Homo sapiens, Rattus norvegicus]; 2-chloro-N-[3-(naphthalen-1-ylcarbamoyl)phenyl]benzamide (selective for human over rat MPGES1) [Homo sapiens]; 2-chloro-N-[3-(naphthalen-1-ylcarbamoyl)phenyl]benzamide (inhibitor of mutant enzyme V131T/F135L/F138A, but not of the wild type enzyme) [Rattus norvegicus]
IC50: 0.000058 mM for 2-chloro-N-[3-(naphthalen-1-ylcarbamoyl)phenyl]benzamide (wild type enzyme, in 0.1 M potassium phosphate buffer, pH 7.4, 2.5 mM glutathione, at 4°C) [Homo sapiens]; 0.00059 mM for 2-chloro-N-[3-(naphthalen-1-ylcarbamoyl)phenyl]benzamide (mutant enzyme V131T/F135L/F138A, in 0.1 M potassium phosphate buffer, pH 7.4, 2.5 mM glutathione, at 4°C) [Rattus norvegicus]
Specific activity: 0.054 µmol/min/mg (mutant enzyme T131V/L135F/A138F, in 0.1 M potassium phosphate buffer, pH 7.4, 2.5 mM glutathione, at 4°C) [Homo sapiens]; 0.059 µmol/min/mg (wild type enzyme, in 0.1 M potassium phosphate buffer, pH 7.4, 2.5 mM glutathione, at 4°C) [Rattus norvegicus]; 0.086 µmol/min/mg (mutant enzyme V131T/F135L/F138A, in 0.1 M potassium phosphate buffer, pH 7.4, 2.5 mM glutathione, at 4°C) [Rattus norvegicus]; 0.214 µmol/min/mg (wild type enzyme, in 0.1 M potassium phosphate buffer, pH 7.4, 2.5 mM glutathione, at 4°C) [Homo sapiens]
Localisation: microsome [Homo sapiens, Rattus norvegicus]
Variants: T131V/L135F/A138F (the mutant shows bout 4fold reduced specific activity towards prostaglandin H2 compared to the wild type enzyme and is not inhibited by 1-C-(2-chlorobenzene)-3-N-(naphthalen-1-yl)benzene-1,3-dicarboxamide) [Homo sapiens]; V131T/F135L/F138A (the mutant shows bout 4fold increased specific activity towards prostaglandin H2 compared to the wild type enzyme and is inhibited by 1-C-(2-chlorobenzene)-3-N-(naphthalen-1-yl)benzene-1,3-dicarboxamide) [Rattus norvegicus]
Cloning: expressed in Escherichia coli BL21Star (DE) pLysS cells [Homo sapiens, Rattus norvegicus]
Names used: microsomal prostaglandin E synthase-1 [Homo sapiens, Rattus norvegicus]; MPGES1 [Homo sapiens, Rattus norvegicus]

De Simone, R.; Chini, M.G.; Bruno, I.; Riccio, R.; Mueller, D.; Werz, O.; Bifulco, G. Structure-based discovery of inhibitors of microsomal prostaglandin E2 synthase-1, 5-lipoxygenase and 5-lipoxygenase-activating protein: promising hits for the development of new anti-inflammatory agents (2011), J. Med. Chem., 54, 1565-1575.
Organisms: Homo sapiens
Natural substrates and products: Prostaglandin H2 -> Prostaglandin E2
Inhibitors (-): 1-[2-(2-methylphenyl)ethyl]-4-[2'-[(naphthalen-1-yloxy)methyl]biphenyl-4-yl]-1H-1,2,3-triazole (90% residual activity at 0.03 mM); 3-[3-(tert-butylsulfanyl)-1-(4-chlorobenzyl)-5-(propan-2-yl)-1H-indol-2-yl]-2,2-dimethylpropanoic acid (12% residual activity at 0.03 mM); 4'-[1-(3-phenylpropyl)-1H-1,2,3-triazol-4-yl]biphenyl-4-ol (73.6% residual activity at 0.03 mM); 4'-[1-[(phenylsulfanyl)methyl]-1H-1,2,3-triazol-4-yl]biphenyl-3-ol (60.1% residual activity at 0.03 mM); 4'-[1-[(phenylsulfanyl)methyl]-1H-1,2,3-triazol-4-yl]biphenyl-4-ol (89% residual activity at 0.03 mM); 4'-[1-[2-(2-methylphenyl)ethyl]-1H-1,2,3-triazol-4-yl]biphenyl-4-amine (98.2% residual activity at 0.03 mM); 4-(2'-[[2-chloro-5-(trifluoromethyl)phenoxy]methyl]biphenyl-4-yl)-1-(3-phenylpropyl)-1H-1,2,3-triazole (91.9% residual activity at 0.03 mM); 4-(2'-[[2-chloro-5-(trifluoromethyl)phenoxy]methyl]biphenyl-4-yl)-1-[2-(2-methylphenyl)ethyl]-1H-1,2,3-triazole (87.9% residual activity at 0.03 mM); 4-(4'-phenoxybiphenyl-4-yl)-1-(3-phenylpropyl)-1H-1,2,3-triazole (88.7% residual activity at 0.03 mM); 4-[(4-[2'-[(naphthalen-1-yloxy)methyl]biphenyl-4-yl]-1H-1,2,3-triazol-1-yl)sulfonyl]benzoic acid (59.8% residual activity at 0.03 mM); 4-[2'-[(naphthalen-1-yloxy)methyl]biphenyl-4-yl]-1-(3-phenylpropyl)-1H-1,2,3-triazole (96.8% residual activity at 0.03 mM); 4-[4-(phenanthren-9-yl)phenyl]-1-(3-phenylpropyl)-1H-1,2,3-triazole (78.2% residual activity at 0.03 mM); 4-[4-benzyl-1-[(phenylsulfanyl)methyl]-1H-1,2,3-triazol-5-yl]benzaldehyde (72.1% residual activity at 0.03 mM); 4-[[4-(biphenyl-4-yl)-1H-1,2,3-triazol-1-yl]methyl]-3-nitrobenzoic acid (most efficient inhibitor of mPGES-1, 12% residual activity at 0.03 mM); 5-(dimethylamino)-N-[4'-[1-(3-phenylpropyl)-1H-1,2,3-triazol-4-yl]biphenyl-4-yl]naphthalene-1-sulfonamide (85% residual activity at 0.03 mM); [1-[(phenylsulfanyl)methyl]-1H-1,2,3-triazol-4-yl]methyl benzoate (76.1% residual activity at 0.03 mM)
IC50: 0.0024 mM for 3-[3-(tert-butylsulfanyl)-1-(4-chlorobenzyl)-5-(propan-2-yl)-1H-indol-2-yl]-2,2-dimethylpropanoic acid (pH and temperature not specified in the publication); 0.0032 mM for 4-[[4-(biphenyl-4-yl)-1H-1,2,3-triazol-1-yl]methyl]-3-nitrobenzoic acid (pH and temperature not specified in the publication); 0.03 mM for 4'-[1-[(phenylsulfanyl)methyl]-1H-1,2,3-triazol-4-yl]biphenyl-4-ol (IC50 above 0.03 mM, pH and temperature not specified in the publication); 0.03 mM for 4'-[1-[(phenylsulfanyl)methyl]-1H-1,2,3-triazol-4-yl]biphenyl-3-ol (IC50 above 0.03 mM, pH and temperature not specified in the publication); 0.03 mM for 4-[4-(phenanthren-9-yl)phenyl]-1-(3-phenylpropyl)-1H-1,2,3-triazole (IC50 above 0.03 mM, pH and temperature not specified in the publication); 0.03 mM for [1-[(phenylsulfanyl)methyl]-1H-1,2,3-triazol-4-yl]methyl benzoate (IC50 above 0.03 mM, pH and temperature not specified in the publication); 0.03 mM for 4'-[1-(3-phenylpropyl)-1H-1,2,3-triazol-4-yl]biphenyl-4-ol (IC50 above 0.03 mM, pH and temperature not specified in the publication); 0.03 mM for 4-[2'-[(naphthalen-1-yloxy)methyl]biphenyl-4-yl]-1-(3-phenylpropyl)-1H-1,2,3-triazole (IC50 above 0.03 mM, pH and temperature not specified in the publication); 0.03 mM for 4-(2'-[[2-chloro-5-(trifluoromethyl)phenoxy]methyl]biphenyl-4-yl)-1-(3-phenylpropyl)-1H-1,2,3-triazole (IC50 above 0.03 mM, pH and temperature not specified in the publication); 0.03 mM for 4-(2'-[[2-chloro-5-(trifluoromethyl)phenoxy]methyl]biphenyl-4-yl)-1-[2-(2-methylphenyl)ethyl]-1H-1,2,3-triazole (IC50 above 0.03 mM, pH and temperature not specified in the publication); 0.03 mM for 4-[(4-[2'-[(naphthalen-1-yloxy)methyl]biphenyl-4-yl]-1H-1,2,3-triazol-1-yl)sulfonyl]benzoic acid (IC50 above 0.03 mM, pH and temperature not specified in the publication); 0.03 mM for 5-(dimethylamino)-N-[4'-[1-(3-phenylpropyl)-1H-1,2,3-triazol-4-yl]biphenyl-4-yl]naphthalene-1-sulfonamide (IC50 above 0.03 mM, pH and temperature not specified in the publication); 0.03 mM for 1-[2-(2-methylphenyl)ethyl]-4-[2'-[(naphthalen-1-yloxy)methyl]biphenyl-4-yl]-1H-1,2,3-triazole (IC50 above 0.03 mM, pH and temperature not specified in the publication); 0.03 mM for 4-[4-benzyl-1-[(phenylsulfanyl)methyl]-1H-1,2,3-triazol-5-yl]benzaldehyde (IC50 above 0.03 mM, pH and temperature not specified in the publication); 0.03 mM for 4'-[1-[2-(2-methylphenyl)ethyl]-1H-1,2,3-triazol-4-yl]biphenyl-4-amine (IC50 above 0.03 mM, pH and temperature not specified in the publication); 0.03 mM for 4-(4'-phenoxybiphenyl-4-yl)-1-(3-phenylpropyl)-1H-1,2,3-triazole (IC50 above 0.03 mM, pH and temperature not specified in the publication)
Localisation: microsome
Source tissue: A-549 cell
Names used: microsomal prostaglandin E synthase-1; mPGES-1

Hieke, M.; Greiner, C.; Dittrich, M.; Reisen, F.; Schneider, G.; Schubert-Zsilavecz, M.; Werz, O. Discovery and biological evaluation of a novel class of dual microsomal prostaglandin E2 synthase-1/5-lipoxygenase inhibitors based on 2-[(4,6-diphenethoxypyrimidin-2-yl)thio]hexanoic acid (2011), J. Med. Chem., 54, 4490-4507.
Organisms: Homo sapiens
Substrates and products: Prostaglandin H2 -> Prostaglandin E2
Cofactors: glutathione
Inhibitors (-): (2E)-2-(2,5-bis[2-[4-(trifluoromethyl)phenyl]ethoxy]benzylidene)hexanoic acid; (2E)-2-(2,5-bis[[4-(trifluoromethyl)benzyl]oxy]benzylidene)hexanoic acid (55.1% residual activity at 0.01 mM); (2E)-2-[2,5-bis(2-cyclohexylethoxy)benzylidene]hexanoic acid; (2E)-2-[2,5-bis(2-phenylethoxy)benzylidene]hexanoic acid; (2E)-2-[5-(2-cyclohexylethoxy)-2-[[4-(trifluoromethyl)benzyl]oxy]benzylidene]hexanoic acid (74% residual activity at 0.01 mM); 2-(2,3-diphenethoxybenzylidene)hexanoic acid; 2-(3,5-diphenethoxybenzyl)hexanoic acid; 2-(3,5-diphenethoxybenzylidene)hexanoic acid; 2-([4,6-bis[2-(4-cyanophenyl)ethoxy]pyrimidin-2-yl]sulfanyl)hexanoic acid; 2-([4,6-bis[2-(4-methoxyphenyl)ethoxy]pyrimidin-2-yl]sulfanyl)hexanoic acid (63.7% residual activity at 0.01 mM); 2-([4,6-bis[2-(4-methylphenyl)ethoxy]pyrimidin-2-yl]sulfanyl)hexanoic acid; 2-([4,6-bis[2-(4-nitrophenyl)ethoxy]pyrimidin-2-yl]sulfanyl)hexanoic acid; 2-([4,6-bis[2-(thiophen-3-yl)ethoxy]pyrimidin-2-yl]sulfanyl)hexanoic acid; 2-[(3,5-diphenethoxyphenyl)thio]hexanoic acid; 2-[(4,6-bis[2-[4-(trifluoromethoxy)phenyl]ethoxy]pyrimidin-2-yl)sulfanyl]hexanoic acid (88.3% residual activity at 0.01 mM); 2-[(4,6-bis[2-[4-(trifluoromethyl)phenyl]ethoxy]pyrimidin-2-yl)sulfanyl]hexanoic acid; 2-[(4,6-diphenethoxypyrimidin-2-yl)thio]hexanoic acid; 2-[2,3-bis(2-phenylethoxy)benzyl]hexanoic acid; 2-[2,4-bis(2-phenylethoxy)benzyl]hexanoic acid (90.1% residual activity at 0.01 mM); 2-[2,5-bis(2-phenylethoxy)benzyl]hexanoic acid; 2-[3,4-bis(2-phenylethoxy)benzyl]hexanoic acid; 2-[3,5-bis(2-phenylethoxy)phenoxy]hexanoic acid; 2-[[4,6-bis(2-cycloheptylethoxy)pyrimidin-2-yl]sulfanyl]hexanoic acid (62.4% residual activity at 0.01 mM); 2-[[4,6-bis(2-cyclohexylethoxy)pyrimidin-2-yl]sulfanyl]hexanoic acid; 2-[[4,6-bis(2-cyclopentylethoxy)pyrimidin-2-yl]sulfanyl]hexanoic acid (90% residual activity at 0.01 mM); 2-[[4,6-bis(2-cyclopropylethoxy)pyrimidin-2-yl]sulfanyl]hexanoic acid; 2-[[4,6-bis(2-phenylethoxy)pyrimidin-2-yl]sulfanyl]butanoic acid; 2-[[4,6-bis(2-phenylethoxy)pyrimidin-2-yl]sulfanyl]octanoic acid; 2-[[4,6-bis(3-methylbutoxy)pyrimidin-2-yl]sulfanyl]hexanoic acid (54.5% residual activity at 0.01 mM); 2-[[4,6-bis(3-phenylpropoxy)pyrimidin-2-yl]sulfanyl]hexanoic acid; 2-[[4,6-bis(4-phenylbutoxy)pyrimidin-2-yl]sulfanyl]hexanoic acid; 2-[[4,6-bis(benzyloxy)pyrimidin-2-yl]sulfanyl]hexanoic acid; MK-886 (i.e. 3-(3-(tert-butylthio)-1-(4-chlorobenzyl)-5-isopropyl-1H-indol-2-yl)-2,2-dimethylpropanoic acid); not inhibited by BWA4C, i.e. (E)-N-hydroxy-N-(3-(3-phenoxyphenyl)-allyl)acetamide; [[4,6-bis(2-phenylethoxy)pyrimidin-2-yl]sulfanyl](phenyl)acetic acid; [[4,6-bis(2-phenylethoxy)pyrimidin-2-yl]sulfanyl]acetic acid (66.4% residual activity at 0.01 mM)
IC50: 0.0006 mM for 2-[3,5-bis(2-phenylethoxy)phenoxy]hexanoic acid (in potassium phosphate buffer (0.1 M, pH 7.4) containing 2.5 mM glutathione, at 4°C); 0.0009 mM for 2-[[4,6-bis(4-phenylbutoxy)pyrimidin-2-yl]sulfanyl]hexanoic acid (in potassium phosphate buffer (0.1 M, pH 7.4) containing 2.5 mM glutathione, at 4°C); 0.0009 mM for 2-([4,6-bis[2-(4-methylphenyl)ethoxy]pyrimidin-2-yl]sulfanyl)hexanoic acid (in potassium phosphate buffer (0.1 M, pH 7.4) containing 2.5 mM glutathione, at 4°C); 0.0011 mM for 2-(2,3-diphenethoxybenzylidene)hexanoic acid (in potassium phosphate buffer (0.1 M, pH 7.4) containing 2.5 mM glutathione, at 4°C); 0.0012 mM for [[4,6-bis(2-phenylethoxy)pyrimidin-2-yl]sulfanyl](phenyl)acetic acid (in potassium phosphate buffer (0.1 M, pH 7.4) containing 2.5 mM glutathione, at 4°C); 0.0012 mM for 2-[(4,6-diphenethoxypyrimidin-2-yl)thio]hexanoic acid (in potassium phosphate buffer (0.1 M, pH 7.4) containing 2.5 mM glutathione, at 4°C); 0.0015 mM for (2E)-2-[2,5-bis(2-phenylethoxy)benzylidene]hexanoic acid (in potassium phosphate buffer (0.1 M, pH 7.4) containing 2.5 mM glutathione, at 4°C); 0.0019 mM for 2-[(4,6-bis[2-[4-(trifluoromethyl)phenyl]ethoxy]pyrimidin-2-yl)sulfanyl]hexanoic acid (in potassium phosphate buffer (0.1 M, pH 7.4) containing 2.5 mM glutathione, at 4°C); 0.002 mM for 2-[[4,6-bis(2-phenylethoxy)pyrimidin-2-yl]sulfanyl]octanoic acid (in potassium phosphate buffer (0.1 M, pH 7.4) containing 2.5 mM glutathione, at 4°C); 0.0022 mM for 2-[[4,6-bis(3-phenylpropoxy)pyrimidin-2-yl]sulfanyl]hexanoic acid (in potassium phosphate buffer (0.1 M, pH 7.4) containing 2.5 mM glutathione, at 4°C); 0.0024 mM for MK-886 (in potassium phosphate buffer (0.1 M, pH 7.4) containing 2.5 mM glutathione, at 4°C); 0.0024 mM for 2-[[4,6-bis(2-cyclohexylethoxy)pyrimidin-2-yl]sulfanyl]hexanoic acid (in potassium phosphate buffer (0.1 M, pH 7.4) containing 2.5 mM glutathione, at 4°C); 0.0024 mM for 2-[2,5-bis(2-phenylethoxy)benzyl]hexanoic acid (in potassium phosphate buffer (0.1 M, pH 7.4) containing 2.5 mM glutathione, at 4°C); 0.0024 mM for 2-(3,5-diphenethoxybenzyl)hexanoic acid (in potassium phosphate buffer (0.1 M, pH 7.4) containing 2.5 mM glutathione, at 4°C); 0.0027 mM for 2-[3,4-bis(2-phenylethoxy)benzyl]hexanoic acid (in potassium phosphate buffer (0.1 M, pH 7.4) containing 2.5 mM glutathione, at 4°C); 0.0028 mM for 2-(3,5-diphenethoxybenzylidene)hexanoic acid (in potassium phosphate buffer (0.1 M, pH 7.4) containing 2.5 mM glutathione, at 4°C); 0.0034 mM for (2E)-2-[2,5-bis(2-cyclohexylethoxy)benzylidene]hexanoic acid (in potassium phosphate buffer (0.1 M, pH 7.4) containing 2.5 mM glutathione, at 4°C); 0.0035 mM for (2E)-2-(2,5-bis[2-[4-(trifluoromethyl)phenyl]ethoxy]benzylidene)hexanoic acid (in potassium phosphate buffer (0.1 M, pH 7.4) containing 2.5 mM glutathione, at 4°C); 0.0037 mM for 2-([4,6-bis[2-(4-nitrophenyl)ethoxy]pyrimidin-2-yl]sulfanyl)hexanoic acid (in potassium phosphate buffer (0.1 M, pH 7.4) containing 2.5 mM glutathione, at 4°C); 0.0038 mM for 2-[[4,6-bis(benzyloxy)pyrimidin-2-yl]sulfanyl]hexanoic acid (in potassium phosphate buffer (0.1 M, pH 7.4) containing 2.5 mM glutathione, at 4°C); 0.0039 mM for 2-[2,3-bis(2-phenylethoxy)benzyl]hexanoic acid (in potassium phosphate buffer (0.1 M, pH 7.4) containing 2.5 mM glutathione, at 4°C); 0.0046 mM for 2-[(3,5-diphenethoxyphenyl)thio]hexanoic acid (in potassium phosphate buffer (0.1 M, pH 7.4) containing 2.5 mM glutathione, at 4°C); 0.0059 mM for 2-([4,6-bis[2-(4-cyanophenyl)ethoxy]pyrimidin-2-yl]sulfanyl)hexanoic acid (in potassium phosphate buffer (0.1 M, pH 7.4) containing 2.5 mM glutathione, at 4°C); 0.0065 mM for 2-([4,6-bis[2-(thiophen-3-yl)ethoxy]pyrimidin-2-yl]sulfanyl)hexanoic acid (in potassium phosphate buffer (0.1 M, pH 7.4) containing 2.5 mM glutathione, at 4°C); 0.0073 mM for 2-[[4,6-bis(2-phenylethoxy)pyrimidin-2-yl]sulfanyl]butanoic acid (in potassium phosphate buffer (0.1 M, pH 7.4) containing 2.5 mM glutathione, at 4°C); 0.0096 mM for 2-[[4,6-bis(2-cyclopropylethoxy)pyrimidin-2-yl]sulfanyl]hexanoic acid (in potassium phosphate buffer (0.1 M, pH 7.4) containing 2.5 mM glutathione, at 4°C)